dehydrosecodine + NADPH + H(+) = (-)-vincadifformine + NADP(+)
Rhea reaction RHEA:85875

Participants:
- dehydrosecodine [dehydrosecodine(1+)]: CHEBI:146237; formula C21H25N2O2, charge 1; SMILES C=C(C(=O)OC)c1[nH]c2ccccc2c1CC[NH+]1C=C(CC)C=CC1
- NADPH [NADPH(4−)]: CHEBI:57783; formula C21H26N7O17P3, charge -4; SMILES NC(=O)C1=CN([C@@H]2O[C@H](COP(=O)([O-])OP(=O)([O-])OC[C@H]3O[C@@H](n4cnc5c(N)ncnc54)[C@H](OP(=O)([O-])[O-])[C@@H]3O)[C@@H](O)[C@H]2O)C=CC1
- H(+) [hydron]: CHEBI:15378; formula H, charge 1; SMILES [H+]
- (-)-vincadifformine [(−)-vincadifformine(1+)]: CHEBI:142771; formula C21H27N2O2, charge 1; SMILES CC[C@]12CCC[NH+]3CC[C@]4(C(=C(C(=O)OC)C1)Nc1ccccc14)[C@@H]32
- NADP(+) [NADP(3−)]: CHEBI:58349; formula C21H25N7O17P3, charge -3; SMILES NC(=O)c1ccc[n+]([C@@H]2O[C@H](COP(=O)([O-])OP(=O)([O-])OC[C@H]3O[C@@H](n4cnc5c(N)ncnc54)[C@H](OP(=O)([O-])[O-])[C@@H]3O)[C@@H](O)[C@H]2O)c1
Reaction SMILES (left to right): C=C(C(=O)OC)C1=C(CC[NH+]2C=C(CC)C=CC2)C2=C(C=CC=C2)N1.NC(=O)C1=CN([C@@H]2O[C@H](COP(=O)([O-])OP(=O)([O-])OC[C@H]3O[C@@H](N4C=NC5=C4N=CN=C5N)[C@H](OP(=O)([O-])[O-])[C@@H]3O)[C@@H](O)[C@H]2O)C=CC1.[H+]>>[H][C@]12[NH+]3CCC[C@@]1(CC)C/C(C(=O)OC)=C1/NC4=C(C=CC=C4)[C@@]12CC3.NC(=O)C1=CC=C[N+]([C@@H]2O[C@H](COP(=O)([O-])OP(=O)([O-])OC[C@H]3O[C@@H](N4C=NC5=C4N=CN=C5N)[C@H](OP(=O)([O-])[O-])[C@@H]3O)[C@@H](O)[C@H]2O)=C1
Status: approved, chemically balanced.

Enzymes curated in Swiss-Prot (2 proteins, 1 organisms):
- Tabernanthe iboga (Iboga): DPAS2, Dihydroprecondylocarpine acetate synthase 2 (A0A5B8X8Z0; physiological direction left-to-right; experimental; PMID:31364847); DPAS1, Dihydroprecondylocarpine acetate synthase 1 (A0A5B8XAH0; physiological direction left-to-right; experimental; PMID:31364847)

Literature: PMID:36198083, PMID:31364847
